Pathway: IMP biosynthesis via de novo pathway
Organism: Nitratidesulfovibrio vulgaris (strain DSM 19637 / Miyazaki F) (Desulfovibrio vulgaris)

Class: Purine metabolism

Sub-pathway: N(2)-formyl-N(1)-(5-phospho-D-ribosyl)glycinamide from N(1)-(5-phospho-D-ribosyl)glycinamide (formate route)
Step 1 of 1: Formate-dependent phosphoribosylglycinamide formyltransferase, gene purT (DvMF_2756), UniProt B8DJ34, EC 6.3.1.21
  N(1)-(5-phospho-beta-D-ribosyl)glycinamide + formate + ATP => N(2)-formyl-N(1)-(5-phospho-beta-D-ribosyl)glycinamide + ADP + phosphate + H(+) [RHEA:24829]
  Evidence for the pathway: by sequence model

Sub-pathway: 5-amino-1-(5-phospho-D-ribosyl)imidazole from N(2)-formyl-N(1)-(5-phospho-D-ribosyl)glycinamide
Step 2 of 2: Phosphoribosylformylglycinamidine cyclo-ligase, gene purM (DvMF_0202), UniProt B8DNV5, EC 6.3.3.1
  2-formamido-N(1)-(5-O-phospho-beta-D-ribosyl)acetamidine + ATP = 5-amino-1-(5-phospho-beta-D-ribosyl)imidazole + ADP + phosphate + H(+) [RHEA:23032]
  Location: Cytoplasm
  Evidence for the pathway: by sequence model
